Drug: Deanol acetamidobenzoate
KEGG drug D07779
Also called: Deanol 4-acetamidobenzoate; Bimanol (TN)

[Properties]
- Formula: C9H9NO3. C4H11NO
- Exact mass: 268.1423
- Mol weight: 268.31

[Efficacy]
- Nootropic

[Classification]
- Anatomical Therapeutic Chemical (ATC) classification > N NERVOUS SYSTEM > N06 PSYCHOANALEPTICS > N06B PSYCHOSTIMULANTS, AGENTS USED FOR ADHD AND NOOTROPICS > N06BX Other psychostimulants and nootropics > N06BX04 Deanol

[Comment]
- ATC code: N06BX04
- Chemical structure group: DG00977

[Cross-references]
- CAS: 3635-74-3
- PubChem: 96024477
- LigandBox: D07779
- NIKKAJI: J220.183F
